Organism: Homo sapiens
EC: 5.6.2.4
Specific function: DNA-dependent ATPase and 5' to 3' DNA helicase.

Associated metabolites
Adenosine triphosphate; Water; ADP; Phosphate

Gene Ontology
Cellular component: nucleolus
Molecular function: ATP-dependent helicase activity; nucleic acid binding; ATP binding

Protein: Helicase POLQ-like (gene HELQ, UniProt Q8TDG4, HMDBP11777, locus 4q21.23); also called Mus308-like helicase, POLQ-like helicase